Compound: Phyllospadine
KEGG compound C10609

Properties
  Formula: C21H21NO6
  Exact mass: 383.1369
  Mol weight: 383.39

Classification
  Lipids > PK  Polyketides > PK12 Flavonoids > PK1211 Flavones and Flavonols
  Phytochemical compounds > Flavonoids > Flavonoids > Flavones

Cross-references
  CAS: 76540-48-2
  PubChem: 12792
  LIPIDMAPS: LMPK12111158
  KNApSAcK: C00002354
  NIKKAJI: J2.770.893E
